Relations of Homo sapiens MIR10524 in Comparative Toxicogenomics Database, through Pathway Commons

MIR10524 is affected by decabromodiphenyl ether [PMID 34166751].